# Ribonucleoside-diphosphate reductase 1

Organism: Homo sapiens
Cofactors: 2 Fe3+

## Subunits
Ribonucleoside-diphosphate reductase large subunit (RRM1, UniProt P23921), EC 1.17.4.1. Provides the precursors necessary for DNA synthesis. Catalyzes the biosynthesis of deoxyribonucleotides from the corresponding ribonucleotides.
Ribonucleoside-diphosphate reductase subunit M2 (RRM2, UniProt P31350), EC 1.17.4.1. Provides the precursors necessary for DNA synthesis. Catalyzes the biosynthesis of deoxyribonucleotides from the corresponding ribonucleotides. Inhibits Wnt signaling.

## Reactions catalysed
dGDP + Thioredoxin Disulfide  + Water <=> Guanosine diphosphate + Thioredoxin
dADP + Thioredoxin Disulfide  + Water <=> Adenosine diphosphate + Thioredoxin
Uridine 5'-diphosphate + a reduced NrdH glutaredoxin-like protein => Water + an oxidized NrdH glutaredoxin-like protein + dUDP
5-Fluorouridine diphosphate + Thioredoxin => Water + 5-Fluorodeoxyuridine diphosphate + Thioredoxin disulfide